Organism: Haemophilus influenzae (strain PittEE)

Sub-pathway: CMP-3-deoxy-D-manno-octulosonate from 3-deoxy-D-manno-octulosonate and CTP
Step 1 of 1: 3-deoxy-manno-octulosonate cytidylyltransferase, gene kdsB (CGSHiEE_03010), UniProt A5UB81, EC 2.7.7.38
  3-deoxy-alpha-D-manno-oct-2-ulosonate + CTP = CMP-3-deoxy-beta-D-manno-octulosonate + diphosphate [RHEA:23448]
  Location: Cytoplasm
  Evidence for the pathway: by sequence model

Pathway: CMP-3-deoxy-D-manno-octulosonate biosynthesis (nucleotide-sugar biosynthesis) in Haemophilus influenzae (strain PittEE).
